EC 3.2.1.145: galactan 1,3-beta-galactosidase (BRENDA) (part 2 of 2)
Reaction: beta-(1-3)-D-galactotriose + H2O = beta-(1-3)-D-galactobiose + D-galactose

Fujita, K.; Sakamoto, A.; Kaneko, S.; Kotake, T.; Tsumuraya, Y.; Kitahara, K. Degradative enzymes for type II arabinogalactan side chains in Bifidobacterium longum subsp. longum (2019), Appl. Microbiol. Biotechnol., 103, 1299-1310 .
Organisms: Bifidobacterium longum subsp. Longum
Protein: bl1,6Gal (A0A401ETL2)
Substrates and products: beta-1,6-Gal2-galactitol + H2O -> beta-1,6-Gal2 + galactitol (the enzyme specifically releases beta-1,6-Gal2 but not galactose from beta-1,6-Gal2-Gat); beta-1,6-Gal3 + H2O -> beta-1,6-Gal2 + D-galactose; beta-1,6-galactooligosaccharides + H2O -> beta-1,6-Gal2 + ? (the enzyme releases beta-1,6-Gal2 from beta-1,6-galactooligosaccharides (beta-1,6-Gal>9) in a time-dependent manner with low rates of beta-1,6-Gal3 and beta-1,6-Gal4); larch type II arabinogalactan + H2O -> ? (degradation profiles of type II AG); larch type II arabinogalactan + H2O -> beta-1,6-Gal2 + ? (release of galactobiose, beta-1,6-Gal2, degradation profiles of type II AG); the recombinant exo-beta-1,6-galactobiohydrolase specifically releases beta-1,6-galactobiose (beta-1,6-Gal2) from the nonreducing terminal of beta-1,6-galactooligosaccharides. beta-1,6-Gal2 is additively released from larch type II arabinogalactan (AG) by the combined use of type II AG degradative enzymes, including Bl1,3Gal, Bl1,6Gal, and BlArafA. GH30_5 exo-beta-1,6-galactobiohydrolase (Bl1,6Gal, EC 3.2.1.145) and GH43_22 alpha-L-arabinofuranosidase (BlArafA, EC 3.2.1.55) are degradative enzymes for type II arabinogalactan (AG) side chains in cooperation with GH43_24 exo-beta-1,3-galactanase (Bl1,3Gal, EC 3.2.1.145). Degradative mechanism, overview
Function: evolution (the enzyme belongs to the glycosyl hydrolase family 30, GH30, subfamily 22. GH43_24 exo-beta-1,3-galactanase (Bl1,3Gal, EC 3.2.1.145) forms a gene cluster with GH30_5 and GH43_22 enzyme candidates, which are conserved in all Bifidobacterium longum strains); evolution (the enzyme belongs to the glycosyl hydrolase family 43, GH43, subfamily 24. GH43_24 exo-beta-1,3-galactanase (Bl1,3Gal) forms a gene cluster with GH30_5 exo-beta-1,6-galactobiohydrolase (Bl1,6Gal) and GH43_22 alpha-L-arabinofuranosidase (BlArafA) enzyme candidates, which are conserved in all Bifidobacterium longum strains); metabolism (GH30_5 exo-beta-1,6-galactobiohydrolase (Bl1,6Gal, EC 3.2.1.145) and GH43_22 alpha-L-arabinofuranosidase (BlArafA, EC 3.2.1.55) are degradative enzymes for type II arabinogalactan (AG) side chains in cooperation with GH43_24 exo-beta-1,3-galactanase (Bl1,3Gal, EC 3.2.1.145)); metabolism (GH30_5 exo-beta-1,6-galactobiohydrolase (Bl1,6Gal, EC 3.2.1.145) and GH43_22 alpha-L-arabinofuranosidase (BlArafA, EC 3.2.1.55), which are degradative enzymes for type II arabinogalactan (AG) side chains in cooperation with GH43_24 exo-beta-1,3-galactanase (Bl1,3Gal, EC 3.2.1.145)); physiological function (type II arabinogalactan (AG) degradative enzymes, including Bl1,3Gal, Bl1,6Gal, and BlArafA. GH30_5 exo-beta-1,6-galactobiohydrolase (Bl1,6Gal, EC 3.2.1.145) and GH43_22 alpha-L-arabinofuranosidase (BlArafA, EC 3.2.1.55) are important for the acquisition of type II AG in Bifidobacterium longum)
Subunits: x * 116000, recombinant His-tagged enzyme, SDS-PAGE, x * 113302, His-tagged enzyme, sequence calculation
pH optimum: 4.5 (assay at)
Temperature optimum: 40 °C (assay at)
Cloning: DNA and amino acid sequence determination and analysis, domain structure, phylogenetic analysis, recombinant expression of C-terminally His-tagged enzyme in Escherichia coli strain BL21(DE3)
Purification: recombinant C-terminally His-tagged enzyme from Escherichia coli strain BL21(DE3)
Names used: Bl1,3Gal; Bl1,6Gal; exo-beta-1,3-galactanase; exo-beta-1,6-galactobiohydrolase; GH30_5 exo-beta-1,6-galactobiohydrolase; GH43_24 exo-beta-1,3-galactanase